Deposition of Energy leads to Altered Bone Cell Homeostasis
Key event relationship 2847, AOP-Wiki
Upstream event: Deposition of Energy
Downstream event: Altered Bone Cell Homeostasis

Taxa (evidence): human (moderate), mouse (moderate), rat (moderate)
Life stages: Adult (moderate), Juvenile (low)
Sex: Male (moderate), Female (moderate)

Part of:
- Deposition of energy leading to occurrence of bone loss (AOP 482)

Description:
Energy deposition in the form of ionizing radiation (IR) exposure can result in a loss of homeostasis among the osteocyte, osteoclast, and osteoblast bone cells. The severity of the irradiation effects is influenced by dose, dose rate, and the level of linear energy transfer (LET) between IR and bone tissue. The energy deposited into cells causes ionization events that can lead to oxidative stress, which may induce cell death and alter signaling pathways in the bone microenvironment that regulate the differentiation and activity of bone remodeling cells (Willey et al., 2011). Bone cells can be dysregulated by deposited energy from a variety of IR types, including X-rays, gamma rays, and heavy ions, and has been observed at a wide range of doses from 0-30 Gy. IR-induced changes to bone cell homeostasis are defined by progenitor cell proliferation, markers for osteoblast and osteoclast activity, and the number and surface area of both cell types on a sample.

Evidence collection:
The strategy for collating the evidence on radiation stressors to support the relationship is described in Kozbenko et al 2022. Briefly, a scoping review methodology was used to prioritize studies based on a population, exposure, outcome, endpoint statement.

Weight of evidence:
Overall weight of evidence: High

Biological plausibility:
The biological rationale for linking direct deposition of energy to altered bone cell homeostasis is strongly supported in the literature, as documented by several review articles published on the subject (Donaubauer et al., 2020; Pacheco and Stock, 2013; Smith, 2020; Willey et al., 2011). These articles are of particular relevance, as they discuss the effects of environmental perturbations in the form of deposition of energy on osteoblast and osteoclast differentiation pathways. Deposition of energy in the form of IR has been shown to have a wide range of effects on osteoclasts, ranging from increased to decreased number and activity. Irradiated bone has an increased amount and activity of osteoclasts when compared to osteoblasts. Recent research suggests that low-dose (<1Gy) radiation can cause osteoclastogenesis in the acute phase due to inflammatory cytokines that stimulate osteoclastogenesis in the surrounding irradiated tissue. Increased bone resorption and increased bone turnover occur from increased osteoclast and decreased osteoblast activity (Pacheco and Stock, 2013; Sakurai et al., 2007; Willey et al., 2011; Willey et al., 2010).
Deposition of energy into bone cells results in osteoclast activation by upregulating the differentiation of precursors and increasing bone resorption. Osteoclast precursors are recruited to bone remodeling units (BRUs) to differentiate into mature osteoclast by binding macrophage colony-stimulating factor (M-CSF) and receptor activator of nuclear factor kappa B ligand (RANKL) secreted in the bone microenvironment by osteoblasts and osteocytes (Donaubauer et al., 2020; Smith, 2020). Upregulation of osteoclastogenesis signaling pathways downstream to RANKL and M-CSF by radiation significantly enhanced osteoclast activity. Deposition of energy can also induce osteocyte apoptosis, resulting in proinflammatory signaling that upregulates the recruitment of osteoclasts to the area. In vitro experiments on osteoblast/osteoclast activity have shown enhanced osteoclastogenesis under exposures to radiation, as the deposition of energy in osteoblasts and osteocytes decreased their secretion of osteoprotegerin (OPG), a RANKL inhibitor, ultimately enhancing osteoclast stimulation (Donaubauer et al., 2020; Smith, 2020). The RANKL/OPG ratio is necessary for normal osteoclast activity, as increasing the proportion of RANKL to its inhibitor, OPG, results in stimulation of osteoclastogenesis. In addition, deposition of energy in bone cells results in upregulation of osteoclast stimulatory molecules, such as interleukin (IL)-6, high mobility group box 1 (HMGB1), and TNF-a, leading to enhanced osteoclast formation. Enhanced osteoclast formation leads to enhanced bone resorption (Donaubauer et al., 2020; Pacheco and Stock, 2013; Smith, 2020; Willey et al., 2011).
Radiation-induced damage to osteoblasts and osteocytes within the bone microenvironment is considered a significant factor and an exemplary instance of the effect of deposition of energy on bone cell function. Both in vivo and in vitro data suggest that radiation reduces osteoblast proliferation and differentiation, causing cell cycle arrest, reducing collagen production, and increasing apoptotic sensitivity. Radiation-induced oxidative stress likely damages osteoblast precursors, reducing cell viability and differentiation. Under energy deposition, osteoblast numbers and activity remain relatively unchanged, while significant bone degradation occurs, therefore, suggesting enhanced osteoclast activity as part of the altered bone cell homeostasis observed (Willey et al., 2011). Directly irradiated bone shows reduced mesenchymal stem cell (MSC) numbers and reduced colony formation when directed to bone cell precursors, which delays the recovery of damaged osteoblasts (Willey et al., 2011). Osteoclasts can degrade the bone matrix through the release of amino acids such as hydroxyproline (HP), fragments of collagen type I, including C- and N-terminal telopeptides (CTX and NTX), pyridinoline (PYD) and deoxypyridinoline (DPD) as well as proteases, including Cathepsin K (CTSK) and matrix metalloproteinases (MMP9 and MMP14) (Smith, 2020; Stavnichuk et al., 2020). Bone morphogenic protein 2 (BMP-2), a transcription factor regulating osteoblast differentiation can indicate impaired osteoblast differentiation following irradiation (Sakurai et al., 2007).

Empirical evidence:
The empirical data relevant to this KER provides strong support for the linkage between deposition of energy and altered bone cell homeostasis. The evidence supporting this link comes from literature on radiation exposure directly or indirectly increasing osteoclast activity and decreasing osteoblast activity in a dose and/or time concordant manner. Radiation-specific studies examined the effects of irradiation with doses ranging from 0-30 Gy of X-rays, gamma rays, and heavy ions irradiation (da Cruz Vegian et al., 2020; Huang et al., 2019; Kook et al., 2015; Li et al., 2020; Liu et al., 2018; Sakurai et al., 2007; Wang et al., 2016; Willey et al., 2008; Willey et al., 2010; Wright et al., 2015; Zhang et al., 2020).
Dose Concordance
Current literature on the effects of radiation on bone cell function provided strong evidence for a dose concordance relationship between deposition of energy and altered bone cell homeostasis. Once energy is deposited into matter at all doses, follow-on downstream events are immediately initiated. In humans after spaceflight, where the time of flight is used as proxy for the dose of radiation received, osteoclast markers increased hyperbolically with a t1/2 of 11 days and a plateau at 113% increased, while osteoblast markers increased linearly at 7% per month (Stavnichuk et al., 2020). In mice after spaceflight, compared to ground controls, an increase of osteoclasts numbers in the bone surface by 197% was observed. The surface of the bone covered by osteoclasts also increased by 154% (Blaber et al., 2013). Relevant primary research shows that indicators of osteoblastogenesis, including osteoblast number and surface area, MSC proliferation, alkaline phosphatase (ALP) and osteocalcin (OCN) expression, and levels of calcium deposition, all decrease in response to IR exposure (Huang et al., 2019; Kook et al., 2015; Li et al., 2020; Liu et al., 2018; Sakurai et al., 2007; Wang et al., 2016; Wright et al., 2015. Studies also show that indicators of osteoclastogenesis, including osteoclast number and surface area as well as tartrate-resistant acid phosphatase (TRAP) expression increase in response to IR exposure (da Cruz Vegian et al., 2020; Kondo et al., 2009; Li et al., 2020; Willey et al., 2008; Willey et al., 2010; Wright et al., 2015; Zhang et al., 2020). At an irradiation dose less than or equal to 2 Gy X-rays or gamma rays, various models consistently showed a significant increase in the number of osteoclasts/mm2 of bone surface, as well as the bone surface area covered by osteoclasts (Kondo et al., 2009; Willey et al., 2008; Willey et al., 2010; Wright et al., 2015; Zhang et al., 2020). A few studies also reported a decrease in osteoblasts following a 2 Gy irradiation dose (Sakurai et al., 2007; Wright et al., 2015). IR-induced changes in osteoclast histology appear to be dose-dependent, as Kondo et al. (2009) found that 3 days after irradiation with gamma rays there was a greater increase in the number of osteoclasts in samples exposed to 2 Gy of gamma rays than to 1 Gy. Li et al. (2020) observed that exposure to 8 Gy resulted in a greater increase in osteoclast number than that to lower dose. At higher doses, such as a total dose of 30 Gy, an even greater fold increase in TRAP was observed (Da Cruz Vegian et al., 2020). This dose-dependent relationship between IR and altered bone cell homeostasis is further supported by measurements of osteoblast markers across a range of radiation doses. Studies that analyzed ALP levels across multiple doses of X-rays, found that expression decreased in a dose-dependent manner (Kook et al., 2015; Sakurai et al., 2007). Kook et al. (2015) also observed a dose dependent decrease in the osteoblast marker, OCN, following exposure to 0-8 Gy of X-rays. Following irradiation with 2, 4, 8, and 12 Gy of X-rays, Liu et al. (2018) found that human bone marrow MSC (hBMMSC) proliferation experienced a dose-dependent decrease. Lastly, OCN and osteoblast differentiation decreased 2-fold with each increasing dose (15 and 20 Gy) relative to control (Jia et al., 2011).
Time Concordance
Moderate evidence exists in the current literature suggesting a time concordance relationship between the deposition of energy and altered bone cell homeostasis. When energy is deposited into biological models it immediately causes ionization events which directly lead to downstream events occurring at later time points. In general, data collected from experiments show that overall changes in osteoblast and osteoclast activity occur primarily in the first week post-exposure. At 3 days post-exposure, osteoblast surface was decreased (Willey et al., 2008), TRAP levels increased (Swift et al., 2015; Willey et al., 2008; Zhang et al., 2020) and osteoclast number and surface were increased (Willey et al., 2008). OCN levels decreased on day 3 after radiation exposure, indicating a decrease in osteoblast markers (Swift et al., 2015).
10 days post-exposure revealed decreased osteoblasts in calvarial bone that was not significantly shown at earlier timepoints (Wright et al., 2015), Increased osteoclast surface and number was observed at 3 days, 1 week, and 10 days after irradiation (Kondo et al., 2009; Willey et al., 2010; Willey et al., 2008), however no further changes occurred after 2 and 3 weeks (Willey et al., 2010).
Da Cruz Vegian et al. (2020) found that both TRAP and OCN levels increased at day 3 post-irradiation of rats with a total of 30 Gy gamma rays. Chen et al. (2014) found that OCN protein levels increased at day 10 and continued onto day 14 in the 0.5 Gy MC3T3-E1 cells irradiated group. MC3T3-E1 cells irradiated with 0.5 or 5 Gy X-rays revealed an increase in ALP level at day 7 and day 10, then decreased at day 14 (Chen et al., 2014). As well, the in vivo models showed decreased osteoclast number as early as day 7, increased OCN protein levels at day 14 in the 5 Gy group (Chen et al., 2014). Oest et al. (2015) observed increased osteoclast numbers correlated temporally with trabecular resorption, most pronounced 2 weeks post-irradiation (5 Gy and 4X5Gy of X-rays). Mice irradiated with 5 Gy of gamma radiation showed significant increase in osteoblast activity 10 days following irradiation when compared to the control (Green et al. 2021). A single 50 Gy dose of electron beam energy to the proximal tibia of rabbits showed late onset decrease in the number of viable osteocytes (52 weeks) (Sugimoto et al., 1993).
Essentiality
Studies examining the effects of different methods of prevention or treatment of bone resorption under IR suggest a strong relationship between deposition of energy and altered bone cell homeostasis. Altered bone cell homeostasis mainly occurs in the bone tissue directly receiving radiation. Contralateral bone tissue (bone tissue that was shielded from radiation but was removed from irradiated rats) was extracted and compared to bone tissue that was directly exposed to radiation in several studies. Analysis of the shielded bone tissue indicated changes in osteoblast and osteoclast markers such as ALP and TRAP5b were less significant in contralateral bone compared to irradiated bone tissue (Wright et al., 2015).

Uncertainties and inconsistencies:
-
Not all radiation qualities and doses of radiation will alter bone cell homeostasis in the same way. Low doses (<1 Gy) of low LET electromagnetic radiation (X-rays and gamma rays) are shown to increase osteoblasts and decrease osteoclasts, while high doses do the opposite (Donaubauer et al., 2020). This is in contrast with particle irradiation, where osteoblasts are decreased and osteoclasts are increased at low and high doses (Donaubauer et al., 2020).
-
There are differences in the mechanisms of altered bone cell homeostasis between humans and animals during spaceflight. In humans, increased osteoclast activity is the main cause of bone loss, while in rats, resorption was unchanged (Fu et al., 2021; Stavnichuk et al., 2020). However, microgravity is also a stressor in this case and not just radiation, and there are differences in how this is measured between humans and animals.
-
At 3 days post-irradiation, da Cruz Vegian et al. (2020) found that, in addition to an IR-induced increase in TRAP levels (osteoclastogenesis marker), rats that underwent 30 Gy irradiation also experienced a significant, ~8-fold increase in levels of the osteoblastogenesis marker, OCN, compared to non-irradiated controls. In addition, TRAP levels experienced a time-dependent decrease. This is contrary to the increase in osteoclastogenesis and decrease in osteoblastogenesis generally seen post-irradiation.
-
Chen et al. (2014) showed increased OCN mRNA expression and protein activity after 0.5 or 5 Gy X-ray irradiation, which is contrary to the decrease in osteoblastogenesis following irradiation observed in other studies. This may be explained by the survival strategy of osteoblasts to retain cell division for DNA repair as opposed to undergoing programmed death (Chen et al., 2014).
-
Mice receiving 6 Gy of radiation showed a significant increase in the osteoblasts and osteoclast-lined bone perimeter, as opposed to a decrease in osteoblast after a high dose of radiation (Turner et al., 2013).
-
Cao et al. (2010) observed decreased osteoclast numbers in the distal femora four weeks following 4 Gy irradiation, which is contrary to the increase in osteoclast observances found in other studies.

Known modulating factors:
Modulating factor | Details | Effects on the KER | References
Drug | Risedronate (osteoporosis drug that blocks osteoclast activity) | Returned TRAP5b levels to near baseline and reduced the osteoclast count after radiation | Willey et al., 2010
Drug | α-2-macroglobulin (α2M); a radio-protective macromolecule | Treatment at 0.25 and 0.5 mg/mL slightly restored ALP activity. | Liu et al., 2018
Age | Old age | Lower estrogen at old age is thought to increase osteoclast activity, compounding with the effects of radiation. | Pacheco and Stock, 2013

Quantitative understanding:
The following are a few examples of quantitative understanding of the relationship. All reported findings are statistically significant at various alpha levels as listed in the original sources

Response-response relationship:
Dose Concordance
Reference | Experiment Description | Result
Stavnichuk et al., 2020 | In vivo. A meta-analysis that extracted biochemical markers in 124 astronauts from articles from 1971 to 2019. The longer the spaceflight, the higher dose of ionizing radiation the astronauts received, although ionizing radiation was not the only stressor that the astronauts would have received. Markers for osteoblast activity included serum ALP and C-terminal cleaved collagen type 1 propeptide (PICP). Markers for osteoclast activity included urine HP, NTX, CTX, and DPD. | Early increases in resorption markers and early decreases in formation markers were observed, with late increases in formation markers. Bone resorption markers increased hyperbolically with a t1/2 of 11 days and a plateau at 113%. Formation markers increased linearly at 7% per month. Resorption markers dropped to pre-flight levels after flight, while formation markers continued to increase at 84% per month for 3-5 months.
Kook et al., 2015 | In vitro. Mouse bone marrow stromal cells and the MC3T3-E1 murine osteoblast cell line were both irradiated with 0-8 Gy of X-rays at a rate of 1.5 Gy/min. Levels of the osteoblast mineralization proteins, ALP and OCN, were measured 7 days post-irradiation to observe changes to osteoblast activity. | Following 8 Gy of IR, OCN mRNA expression decreased 48% compared to the non-irradiated control. Irradiation at 4 Gy showed similar decrease in OCN mRNA expression. Mouse bone marrow stromal cell ALP activity saw a significant, 0.62-fold decrease following 8 Gy irradiation.
da Cruz Vegian et al., 2020 | In vivo. Sixty male Wistar rats were implanted with grade V titanium femur implants and were separated into four groups: (a) no-irradiation group (N-Ir); (b) early-irradiation group (E-Ir); (c) late-irradiation group (L-Ir); and (d) previous-irradiation group (P-Ir). The animals in the E-Ir, L-Ir, and P-Ir groups were irradiated in two fractional stages of 15 Gy of 60Co gamma rays for a total of 30 Gy. Blood samples were collected at the time of euthanasia. Cells were measured for TRAP and OCN levels. | At 3-days post-irradiation, rats observed significant, ~8-fold increase in TRAP levels compared to the non-irradiated control.
Zhang et al., 2020 | In vitro and in vivo. Male Sprague-Dawley rats and the RAW264.7 cell line were irradiated with 2 Gy of 60Co gamma rays at a rate of 0.83 Gy/60 seconds. TRAP staining was used to determine changes to osteoclast numbers following IR exposure. | Following exposure to IR, there was a ~2-fold and ~2.7-fold increase in the number of TRAP-positive osteoclasts in RAW264.7 and rat femur samples, respectively, compared to the non-irradiated control.
Huang et al., 2019 | In vitro. Bone marrow MSCs (bmMSCs) from the tibiae and femur of rats were irradiated with 2 Gy of 60Co gamma rays at a rate of 0.83 Gy/min. bmMSCs were analyzed for changes in bone cell function through measuring levels of ALP, calcium deposition and proliferation of the bmMSCs. | Following IR exposure, there was a ~0.6-fold decrease in bmMSC proliferation compared to non-irradiated controls. Levels of ALP activity and calcium deposition saw a 0.33-fold 0.66-fold decrease, respectively, from 0 Gy to 2 Gy.
Liu et al., 2018 | In vitro. hBMMSCs were irradiated with 2, 4, 8, and 12 Gy of X-rays at a rate of 1.24 Gy/min. Cells were analyzed for progenitor cell proliferation, ALP activity, and calcium deposition to determine the effect of IR on osteoblast function. | There was a dose-dependent decrease in hBMMSC proliferation following irradiation with 2, 4, 8, and 12 Gy, compared to the non-irradiated control. Changes in cell proliferation became significant at doses >8 Gy, with a maximum decrease of ~0.60-fold at 1 week-post irradiation with 12 Gy. 8 Gy of IR resulted in a 0.46 decrease in both ALP activity and calcium deposition compared to non-irradiated controls.
Li et al., 2020 | In vitro. hBMMSCs were exposed to 8 Gy of X-rays. To determine the effects of IR on bone cell function, TRAP staining was used to determine the number of osteoclasts/mm2 of bone surface and the CCK-8 assay was used to measure hBMMSC proliferation. | Following exposure to 8 Gy of IR, there was a ~3-fold increase in osteoclast number at 7 days post-irradiation, compared to the non-irradiated control. There was a 0.77-fold decrease in hBMMSC proliferation after 72 hours post-irradiation, compared to the non-irradiated control.
Wang et al., 2016 | In vitro. The MC3T3-E1 osteoblast-like cell line was irradiated with 6 Gy of X-rays. Following irradiation, ALP activity and calcium deposition were measured to determine the effects of IR on osteoblast activity. | Measured at 1-week post-irradiation, 6 Gy of IR resulted in a 0.54-fold decrease in ALP activity compared to the non-irradiated controls. Measured at 3 weeks post-irradiation, Alizarin Red staining revealed a ~0.1-fold decrease in calcium deposition following exposure to 6 Gy of IR.
Wright et al., 2015 | In vivo and ex vivo. the right hindlimbs of 20-week-old male C57BI/6 mice were irradiated with 2 Gy of X-rays at a rate of 1.6 Gy/min. In addition, the calvariae of 4-day-old Swiss White mice were extracted and irradiated with 2 and 10 Gy of X-rays at a rate of 0.244 Gy/min. The number of TRAP5b-positive osteoclasts and osteoblasts/ mm2 of bone surface were measured in models. In vitro. Osteocyte-like cells (MLO-Y4) and osteoblast cells (MC3T3) were irradiated with 0-20 Gy X-rays. | Following in vivo irradiation of the right hindlimb of C57BI/6 mice with 2 Gy of IR, there was a ~1.7-fold increase in osteoclast number over bone surface compared to the non-irradiated control. There was no significant difference in osteoblast number following irradiation. While 2 Gy of IR did not lead to a significant change in osteoblast number, exposure to 10 Gy eventually resulted in a significant, ~0.4-fold decrease in calvarial bone-derived osteoblasts at 10 days post-irradiation, compared to the non-irradiated control.
Willey et al., 2008 | In vivo. Thirty-two 13-week-old C57BL/6 mice were either irradiated by 2 Gy X-rays or served as controls. Osteoclast surface, osteoblast surface, osteoclast number and TRAP-5b levels were measured after 3 days to determine the effects of IR on bone cell function. | The stained bone sections of the irradiated mice showed a 44% increase in the number of osteoclasts/mm2 of bone surface, a 14% increase in serum levels of TRAP5b, and a 213% increase in osteoclast-covered bone surface area compared to the control. The irradiated bone sections were also tested for changes in serum levels of OCN (osteoblast activity marker), showing a non-significant radiation-induced decrease.
Willey et al., 2010 | In vivo. 20-week-old female C57BL/6 mice were irradiated with 2 Gy X-rays, and left/right hind limbs, along with the vertebral column trabecular bone was analyzed, in addition to blood samples taken for serum analysis. Osteoblast marker OCN and osteoclast marker TRAP-5b was measured with enzyme-linked immunosorbent assay (ELISA). Osteoblast and osteoclast surfaces were determined as well. | Osteoblast surface did not change, but osteoclast surface increased 1.6-fold. Analysis of blood serum samples showed a 21% increase in the serum levels of TRAP-5b at 1 week post-irradiation compared to the control group. Serum levels of OCN were also measured, but no significant differences were found at 1, 2, or 3 weeks post-irradiation. Osteoclast number relative to bone surface increased 218% in the irradiated group, compared to the non-irradiated group.
Kondo et al., 2009 | In vivo. 17-week-old male mice were exposed to 1 and 2 Gy of 137Cs gamma-rays and their trabecular bone tissue was analyzed at 3- and 10-days post-irradiation. The number of osteoclasts was measured with TRAP staining. | At 3 days post-irradiation, the number of osteoclasts/square mm of bone surface area was ~2-fold higher than the control (0 Gy) under 1 Gy of radiation and ~2.5-fold higher under 2 Gy of radiation. At 10 days post-irradiation, the number of osteoclasts was ~3-fold higher than the control under 1 Gy of radiation and ~2.5-fold higher under 2 Gy of radiation.
Sakurai et al., 2007 | In vitro. To evaluate the effects of radiation on osteoblast differentiation, murine C2C12 myoblast cells (osteoblast-like cells) were irradiated in vitro with 2 and 4 Gy of X-rays, differentiation was induced with BMP-2 and heparin over the course of 3 days. Collagen type 1 and ALP were used as markers of osteoblast differentiation. | When exposed X-rays, ALP activity of the C2C12 cells showed a significant, dose-dependent response. C2C12 cells experienced a ~0.3-fold decrease in ALP activity from 0 Gy to 4 Gy, and a 0.5-fold decrease from 0 Gy to 2Gy. Collagen type I was significantly reduced at both doses.
Blaber et al., 2013 | In vivo. 16-week-old female mice were subjected to 15-days of spaceflight. The quantity of osteoclasts of the right proximal femur were measured with TRAP staining. | Following spaceflight, there was a 197% increase in osteoclast numbers in the bone surface compared to the ground controls. The bone surface covered by osteoclasts also increased by 154% in microgravity.
Jia et al., 2011 | In vivo and Ex vivo. 10 to 12 –weeks-old male mice were exposed to 0, 15 and 20 Gy of X-ray. Serum levels of the bone formation marker osteocalcin (OCN) were analyzed with the Mouse Osteocalcin EIA Kit. Osteoblast forming cells of the left tibia and left femur were counted based on the formation of alkaline phosphatase (ALP)-positive osteoblastic colonies. |

Time scale:
Time Concordance
Reference | Experiment Description | Result
da Cruz Vegian et al., 2020 | In vivo. Sixty male Wistar rats were implanted with grade V titanium femur implants and were separated into four groups: (a) N-Ir; (b) E-Ir; (c) L-Ir; and (d) P-Ir. The animals in the E-Ir, L-Ir, and P-Ir groups were irradiated in two fractional stages of 15 Gy 60Co gamma radiation for a total of 30 Gy. Blood samples were collected at the time of euthanasia. Cells were measured for TRAP and OCN levels. | OCN levels in the irradiated groups increased greater than non-irradiated levels at 3 days, By the second week, only P-Ir OCN levels were greater than the N-Ir group. TRAP was greater than N-Ir in all irradiated group at day 3. At week 2, L-Ir TRAP levels fell below control levels, followed by a slight increase in TRAP in all irradiated groups by week 7.
Zhang et al., 2020 | In vivo and in vitro. 2 Gy of 60Co gamma rays were given to male rats and the RAW264.7 cell line. To detect changes in osteoclast activity following IR exposure, the number of osteoclasts and levels of TRAP5b were measured 1, 3, 5, and 7 days after exposure. | Samples of blood from rat tail vein were obtained and TRAP5b levels in the serum were measured. In the 2 Gy irradiated group, TRAP5b levels in serum increased 1.7-fold after 3 days and 2.6-fold after 5 days, followed by a slight decrease to a 2.4-fold change at day 7 (Fig. 6).
Willey et al., 2008 | In vivo. Thirty-two C57BL/6 mice were either irradiated by 2 Gy X-rays or served as controls. Osteoclast surface, osteoblast surface, osteoclast number and TRAP-5b levels were measured after 3 days to determine the effects of IR on bone cell function. | In the radiated group, osteoclast surface, osteoclast number, and TRAP-5b level increased after 3 days by 213%, 44%, and 14%, respectively, compared to the control group. Osteoblast surface was decreased by 3% after 3 days compared to the non-radiated group.
Chen et al., 2014 | In vitro and in vivo. In vitro MC3T3-E1 cells were exposed to a single 0.5 Gy or 5 Gy dose of X-ray irradiation at a rate of 200 cGy/min. In vivo male Sprague-Dawley rats were exposed to 0.5 Gy or 5 Gy dose of X-ray irradiation. Rats were euthanized 7, 14, 21 and 28 days after irradiation. Osteoblast differentiation markers, such as OCN and ALP, were measured post-irradiation by western blot. TRAP positive cells were used to determine osteoclast counts. | In vitro. ALP levels in all three groups (control, 0.5 Gy, and 5 Gy) were roughly the same levels relative to each other at day 4 and day 14. Irradiation-induced increases in ALP occurred on day 7 and 10 post-irradiation in both irradiated groups. OCN protein level was increased at day 10 in both irradiated groups, with the increases in the 0.5 Gy group continuing onto day 14 post-irradiation. In vivo. TRAP staining indicated an increase in the number of osteoclasts in the 0.5 Gy irradiated group at day 14, followed by a decrease to below control levels on day 21. Meanwhile, in the 5 Gy irradiated group, number of osteoclasts were decreased as early as 7 days post-irradiation. ALP mRNA expression increased in both irradiated group at day 14 and remained above control levels at day 21 in the 5 Gy group. OCN mRNA expression was increased as early as day 14 and remained increased at day 21 and 28. OCN positive cells in calluses indicated that OCN protein levels increased at day 14 in the 0.5 and 5 Gy groups.
Swift et al., 2015 | In vivo. Female, B6D2F1/J mice were divided into 4 groups: Sham (0 Gy), Wound (W; 15% total body surface area), Radiation Injury (RI, 8 Gy 60Co gamma rays), or Combined Injury (CI; RI + W). Mice were euthanized after irradiation at days 3, 7 and 30. The radiation group received a single whole-body dose of 8 Gy gamma rays at a rate of 0.4 Gy/min. Osteoblast surface, osteoclast surface, and osteoclastogenesis markers such as TRAP-5b and OCN were measured post-irradiation to determine the effects of IR on bone cell function. | Irradiated mice showed an increase in TRAP-5b from 38% to 83% from days 3-30. OCN in serum was decreased from –35% to –83% compared to sham mice on day 3.
Kondo et al., 2009 | In vivo. 18-week-old male mice were exposed to 1 and 2 Gy of 137Cs gamma rays at a dose of 0.915 Gy/min and their trabecular bone tissue was analyzed at 3- and 10-days post-irradiation. The number of osteoclasts was measured with TRAP staining. | Exposure to 1 Gy led to a ~2-fold increase in osteoclast number at day 3, and ~3-fold increase by day 10 post-irradiation. ~2.5-fold increase in osteoclast number by day 3 which remained constant up to day 10 post-irradiation. A marked ~150% increase in osteoclast number and surface were observed at day 3 and day 10 and at doses 1 and 2 Gy.
Willey et al., 2010 | In vivo. 20-week-old female mice were irradiated with 2 Gy of X-rays, and bone and blood samples were taken to analyze levels of markers for osteoclast and osteoblast activity. Osteoblast marker OCN and osteoclast marker TRAP5b were measured with ELISA. Osteoclast and osteoblast surfaces were measured as well. | Osteoblast surface did not change. Osteoclast surface increased 1.6-fold after 1 week, but no change was observed after 2 and 3 weeks. A 21% increase in the levels of TRAP5b was observed within the irradiated group compared to the control group at week 1, but no further differences were observed between the irradiated and non-irradiated groups at weeks 2 and 3. The serum level of OCN did not change. A 218% increase in osteoclast number over bone surface was found at 1-week post-irradiation.
Wright et al., 2015 | In vivo and ex-vivo. the right hindlimbs of 20-week-old male C57BI/6 mice were irradiated with 2 Gy of X-rays at a rate of 1.6 Gy/min. In addition, the calvariae of 4-day-old Swiss White mice were extracted and irradiated with 2 and 10 Gy of X-rays at a rate of 0.244 Gy/min. The number of TRAP5b-positive osteoclasts and osteoblasts/ mm2 of bone surface were measured in models. In vitro. Osteocyte-like cells (MLO-Y4) and osteoblast cells (MC3T3) were irradiated with 0-20 Gy X-rays. | Following irradiation, a significant ~0.4-fold decrease in calvarial bone-derived osteoblasts was found at 10 days post-irradiation compared to the non-irradiated control. Earlier time points, such as day 4 and day 7, showed non-significant decreases in osteoblasts.
Oest et al., 2015 | In vivo. 12-week-old female mice were irradiated with a single 5 Gy of X-ray or 4 fractions of 5 Gy of X-ray. The number of osteoclasts were enumerated over the distal 5 mm of each femur and stained with TRAP. They were evaluated histologically at 1, 2, 4, 8, 12, and 26 weeks post-irradiation. | 1 week after irradiation, a 2-fold increase for the 5 Gy total osteoclasts compared to the control and 4x5Gy groups was observed. 2 weeks post-irradiation, the number of osteoclasts increased more than a 2-fold for both doses of 5 Gy and 4x5Gy compared to the control.
Green et al., 2013 | In vivo, eight-week old male C57BL/6 mice were irradiated with gamma irradiation at a total dose of 5 Gy. Osteoclast activity was measured by the serum concentration of tartrate-resistant acid phosphatase (TRAP5b) assay. | At 2 days post-irradiation, a significant increase in osteoblast activity by 43±35% when compared to the control and remained elevated in compared to control group for 10 days following irradiation.
Lima et al. 2017 | In vivo, 4-month-old female BALB/cBYJ mice were administered 0,0.17,0.5, and 1 Gy of X-ray radiation. Osteoclast numbers were measured using a tartrate-resistant acid phosphatase (TRAP+) staining kit. Marrow aspirate was used to determine osteoblast colony-forming unit. | 3 days following radiation exposure, there was a significant increase in osteoclasts when compared to the control group. Osteoblast colony numbers were significantly decreased in the 0.5 Gy and the 1 Gy irradiated groups when compared to the control group 3 days post exposure.
Sugimoto et al., 1993 | In vivo. The proximal tibia of rabbits was exposed to a single dose of 50 Gy of a 14-MeV electron beam generated by a betatron. Osteocytes were quantified by counting silver grains on autoradiographs, using 3H-cytidine as a tracer. | The proximal tibia of rabbits showed late onset decrease in the number of viable osteocytes after 52 weeks after irradiation.

Feedback loops:
Not Identified

Taxonomic applicability:
The evidence for the taxonomic applicability to humans is moderate as majority of the evidence is from in vitro human-derived cells, but one study performed a meta-analysis of astronauts. The relationship is supported in vivo mainly by mouse models with a few studies looking at rat models. The relationship has been shown in both male and female animal models. The relationship is plausible at any life stage. However, majority of studies have used adult animal models.

References:
-
Blaber, E.A. et al. (2013), “Microgravity induces pelvic bone loss through osteoclastic activity, osteocytic osteolysis, and osteoblastic cell cycle inhibition by CDKN1a/p21”, PloS one, Vol. 8/4, e61372. https://doi.org/10.1371/journal.pone.0061372
-
Chen, M., et al. (2014), “Low-dose X-ray irradiation promotes osteoblast proliferation, differentiation and fracture healing”, PloS one, Vol. 9/8, PLOS, San Francisco, https://doi.org/10.1371/journal.pone.0104016
-
da Cruz Vegian, R. M. et al. (2020), "Systemic and local effects of radiotherapy: an experimental study on implants placed in rats", Clinical Oral Investigations, Vol. 24, Nature, https://doi.org/10.1007/s00784-019-02946-5.
-
Donaubauer, A. J. et al. (2020), "The influence of radiation on bone and bone cells—differential effects on osteoclasts and osteoblasts", International Journal of Molecular Sciences, Vol. 21/17, Nature, https://doi.org/10.3390/ijms21176377.
-
Fu, J. et al. (2021), “Bone health in spacefaring rodents and primates: systematic review and meta-analysis", npj Microgravity Vol. 7, Nature, https://doi.org/10.1038/s41526-021-00147-7
-
Green, D. E., Adler, B. J., Chan, M. E., Lennon, J. J., Acerbo, A. S., Miller, L. M., & Rubin, C. T. (2013). Altered composition of bone as triggered by irradiation facilitates the rapid erosion of the matrix by both cellular and physicochemical processes. PloS one, 8(5), e64952. https://doi.org/10.1371/journal.pone.0064952
-
Huang, B. et al. (2019), "Amifostine suppresses the side effects of radiation on BMSCs by promoting cell proliferation and reducing ROS production", Stem Cells International, Vol. 2019, Hindawi, https://doi.org/10.1155/2019/8749090.
-
Jia, D. et al. (2011), “Rapid loss of bone mass and strength in mice after abdominal irradiation”, Radiation research, Vol. 176/5, 624–635. https://doi.org/10.1667/rr2505.1
-
Kondo, H. et al. (2009), "Total-body irradiation of postpubertal mice with 137Cs acutely compromises the microarchitecture of cancellous bone and increases osteoclasts", Radiation Research, Vol. 171/3, BioOne, https://doi.org/10.1667/RR1463.1.
-
Kook, S. H. et al. (2015), "Irradiation inhibits the maturation and mineralization of osteoblasts via the activation of Nrf2/HO-1 pathway", Molecular and Cellular Biochemistry, Vol. 410/1–2, Nature, https://doi.org/10.1007/s11010-015-2559-z.
-
Li, J. et al. (2020), "Effect of α2-macroglobulin in the early stage of jaw osteoradionecrosis", International Journal of Oncology, Vol. 57/1, Spandidos Publications, https://doi.org/10.3892/IJO.2020.5051https://doi.org/10.3892/IJO.2020.5051.
-
Lima, F. et al. (2017). Exposure to Low-Dose X-Ray Radiation Alters Bone Progenitor Cells and Bone Microarchitecture. Radiation Research, 188(4.1), 433–442. http://www.jstor.org/stable/26428489
-
Liu, Y. et al. (2018), "Protective effects of α‑2‑macroglobulin on human bone marrow mesenchymal stem cells in radiation injury", Molecular medicine reports, Vol. 18/5, Spanditos Publications, https://doi.org/10.3892/MMR.2018.9449.
-
Oest, M. E. et al. (2015), “Long-term loss of osteoclasts and unopposed cortical mineral apposition following limited field irradiation”, Journal of orthopaedic research : official publication of the Orthopaedic Research Society, Vol. 33/3, 334–342. https://doi.org/10.1002/jor.22761
-
Pacheco, R. and H. Stock. (2013), "Effects of Radiation on Bone", Current Osteoporosis Reports, Vol. 11, Nature, https://doi.org/10.1007/S11914-013-0174-Z.
-
Sakurai, T. et al. (2007), "Radiation-induced Reduction of Osteoblast Differentiation in C2C12 cells", Journal of Radiation Research, Vol. 48/6, Oxford University Press, Oxford, https://doi.org/10.1269/jrr.07012.
-
Smith, J. K. (2020), "Osteoclasts and microgravity", Life, Vol. 10/9, MDPI, Basel, https://doi.org/10.3390/life10090207.
-
Stavnichuk, M., et al. (2020), “A systematic review and meta-analysis of bone loss in space travelers”, npj microgravity, Vol. 6, Nature, https://doi.org/10.1038/s41526-020-0103-2
-
Sugimoto, M. et al. (1993), “Osteocyte viability after high-dose irradiation in the rabbit”, Clinical orthopaedics and related research, Vol. 297, 247–252.
-
Swift, J. M., et al. (2015), “Skin wound trauma, following high-dose radiation exposure, amplifies and prolongs skeletal tissue loss”, Bone, Vol. 81, Elsevier, https://doi.org/10.1016/j.bone.2015.08.022
-
Turner, R. T., Iwaniec, U. T., Wong, C. P., Lindenmaier, L. B., Wagner, L. A., Branscum, A. J., Menn, S. A., Taylor, J., Zhang, Y., Wu, H., & Sibonga, J. D. (2013). Acute exposure to high dose γ-radiation results in transient activation of bone lining cells. Bone, 57(1), 164–173. https://doi.org/10.1016/j.bone.2013.08.002
-
Wang, C. et al. (2016), "Protective Effects of Cerium Oxide Nanoparticles on MC3T3-E1 Osteoblastic Cells Exposed to X-Ray Irradiation", Cellular Physiology and Biochemistry, Vol. 38, Karger, Basel, https://doi.org/10.1159/000443092.
-
Willey, J. S. et al. (2011), "Ionizing Radiation and Bone Loss: Space Exploration and Clinical Therapy Applications", Clinical Reviews in Bone and Mineral Metabolism, Vol. 9, Nature, https://doi.org/10.1007/s12018-011-9092-8.
-
Willey, J. S. et al. (2010), "Risedronate prevents early radiation-induced osteoporosis in mice at multiple skeletal locations", Bone, Vol. 46/1, Elsevier, https://doi.org/10.1016/j.bone.2009.09.002.
-
Willey, J. S. et al. (2008), "Early Increase in Osteoclast Number in Mice after Whole-Body Irradiation with 2 Gy X Rays", Vol. 170/3, BioOne, https://doi.org/10.1667/RR1388.1
-
Wright, L. E. et al. (2015), "Single-Limb Irradiation Induces Local and Systemic Bone Loss in a Murine Model", Journal of Bone and Mineral Research, Vol. 108/2, Wiley, https://doi.org/10.1002/jbmr.2458
-
Zhang, L. et al. (2020), "Amifostine inhibited the differentiation of RAW264.7 cells into osteoclasts by reducing the production of ROS under 2 Gy radiation", Journal of Cellular Biochemistry, Vol. 121/1, Wiley, https://doi.org/10.1002/jcb.29247